MNXR183273: S-adenosyl-L-methionine:malonyl-[acyl-carrier protein] O-methyltransferase

Reaction: S-adenosyl-L-homocysteine + Malonyl-[acp] methyl ester = S-adenosyl-L-methionine + Malonyl-acyl-carrierprotein-
Not balanced or not checked.
Compounds:
- S-adenosyl-L-homocysteine (MNXM1102167; chebi:57856), C14H20N6O5S, charge 0, SMILES NC1=NC=NC2=C1N=CN2[C@@H]1O[C@H](CSCC[C@H]([NH3+])C(=O)[O-])[C@@H](O)[C@H]1O
- Malonyl-[acp] methyl ester (MNXM728994; keggC:C19673), C4H5O3S*, charge 0, SMILES [*]SC(=O)CC(=O)OC
- S-adenosyl-L-methionine (MNXM1363767; chebi:59789), C15H23N6O5S, charge 1, SMILES C[S+](CC[C@H]([NH3+])C(=O)[O-])C[C@H]1O[C@@H](N2C=NC3=C2N=CN=C3N)[C@H](O)[C@@H]1O
- Malonyl-acyl-carrierprotein- (MNXM731940; seedM:cpd11492)

The same reaction in each source database:
- ModelSEED rxn39955 (S-adenosyl-L-methionine:malonyl-[acyl-carrier protein] O-methyltransferase): S-Adenosyl-L-methionine + Malonyl-acyl-carrierprotein- = S-Adenosyl-homocysteine + Malonyl-CoA methyl ester
